CHD1-DT (Homo sapiens): relations recorded in Comparative Toxicogenomics Database

CHD1-DT is affected by aristolochic acid A [PMID 33212167].